Relations of Homo sapiens MIR1-1HG in Comparative Toxicogenomics Database, through Pathway Commons

MIR1-1HG is affected by Aflatoxin B2 alpha [PMID 30157460]; Arsenic [PMID 25304211]; Resveratrol [PMID 23557933]; aflatoxin B1 [PMID 30157460]; benzo[a]pyrene [PMID 27901495, 30157460]; benzo[e]pyrene [PMID 30157460]; methapyrilene [PMID 30157460]; valproic acid [PMID 29154799].